# 5-(3-Pyridyl)-2-hydroxytetrahydrofuran <=> gamma-Hydroxy-3-pyridinebutanoate
KEGG reaction R09439

Equation:
5-(3-Pyridyl)-2-hydroxytetrahydrofuran <=> gamma-Hydroxy-3-pyridinebutanoate

Compounds:
  5-(3-Pyridyl)-2-hydroxytetrahydrofuran (C19578, C9H11NO2)
  gamma-Hydroxy-3-pyridinebutanoate (C19579, C9H11NO3)

Substrate-product pairs:
  5-(3-Pyridyl)-2-hydroxytetrahydrofuran / gamma-Hydroxy-3-pyridinebutanoate (RC02537)

Pathways:
  Metabolism of xenobiotics by cytochrome P450 (map00980)
